Quinidine (BAN)
KEGG drug D08458

[Properties]
Formula: C20H24N2O2
Exact mass: 324.1838
Mol weight: 324.42
Source: Cinchona calisaya, Cinchona succirubra, Cinchona calisaya

[Efficacy]
Antiarrhythmic, Antimalarial, Sodium channel blocker

[Targets]
SCN1A
SCN2A
SCN3A
SCN4A
SCN5A
SCN8A
SCN9A
SCN10A
SCN11A

[Pathways of the targets]
Adrenergic signaling in cardiomyocytes (hsa04261)
Dopaminergic synapse (hsa04728)

[Metabolism]
Enzyme: CYP3A4

[Class]
Cardiovascular agent
DG01653  Antiarrhythmics
DG01652  Class I antiarrhythmic agent
DG01649  Class Ia antiarrhythmic agent
Metabolizing enzyme substrate
DG01633  CYP3A/CYP3A4 substrate
DG02913  CYP3A4 substrate

[Classification]
Anatomical Therapeutic Chemical (ATC) classification > C CARDIOVASCULAR SYSTEM > C01 CARDIAC THERAPY > C01B ANTIARRHYTHMICS, CLASS I AND III > C01BA Antiarrhythmics, class Ia > C01BA01 Quinidine
Drug groups > Cardiovascular agent > DG01653  Antiarrhythmics > DG01652  Class I antiarrhythmic agent > DG01649  Class Ia antiarrhythmic agent > DG00192  Quinidine
Drug groups > Metabolizing enzyme substrate > DG01633  CYP3A/CYP3A4 substrate > DG02913  CYP3A4 substrate > DG00192  Quinidine
Target-based classification of drugs > Ion channels > Voltage-gated ion channels > Sodium channels > SCN1A
Target-based classification of drugs > Ion channels > Voltage-gated ion channels > Sodium channels > SCN2A
Target-based classification of drugs > Ion channels > Voltage-gated ion channels > Sodium channels > SCN3A
Target-based classification of drugs > Ion channels > Voltage-gated ion channels > Sodium channels > SCN4A
Target-based classification of drugs > Ion channels > Voltage-gated ion channels > Sodium channels > SCN5A
Target-based classification of drugs > Ion channels > Voltage-gated ion channels > Sodium channels > SCN8A
Target-based classification of drugs > Ion channels > Voltage-gated ion channels > Sodium channels > SCN9A
Target-based classification of drugs > Ion channels > Voltage-gated ion channels > Sodium channels > SCN10A
Target-based classification of drugs > Ion channels > Voltage-gated ion channels > Sodium channels > SCN11A
Drug metabolizing enzymes and transporters [br08309.html] > Drug metabolizing enzymes

[Comment]
Cinchona lkaloid
Same as: C06527
ATC code: C01BA01
Chemical structure group: DG00192
Product (DG00192): D00642<US> D02272<JP/US>

[Cross-references]
CAS: 56-54-2
PubChem: 96025144
ChEBI: 182417 28593
PDB-CCD: QDN[PDBj]
LigandBox: D08458
J-GLOBAL: J4.570E
